Compound: 3-Nonaprenyl-4-hydroxybenzoate
KEGG compound C03885
Also called: Nonaprenyl-4-hydroxybenzoate

Properties
- Formula: C52H78O3
- Exact mass: 750.5951
- Mol weight: 751.17

Reactions
- all-trans-Nonaprenyl diphosphate + 4-Hydroxybenzoate <=> Diphosphate + 3-Nonaprenyl-4-hydroxybenzoate (R07273, EC 2.5.1.39)

Pathways
- Biosynthesis of secondary metabolites (map01110)

Cross-references
- PubChem: 6618
- ChEBI: 18162 184557 84501
- NIKKAJI: J2.744.423G
